Pathway: ubiquinone biosynthesis
Organism: Rickettsia bellii (strain RML369-C)

Class: Cofactor biosynthesis

Member: Ubiquinone/menaquinone biosynthesis C-methyltransferase UbiE, gene ubiE (RBE_0248), UniProt Q1RJY5, EC 2.1.1.163, 2.1.1.201
  a 2-demethylmenaquinol + S-adenosyl-L-methionine = a menaquinol + S-adenosyl-L-homocysteine + H(+) [RHEA:42640]
  a 2-methoxy-6-(all-trans-polyprenyl)benzene-1,4-diol + S-adenosyl-L-methionine = a 5-methoxy-2-methyl-3-(all-trans-polyprenyl)benzene-1,4-diol + S-adenosyl-L-homocysteine + H(+) [RHEA:28286]
  Evidence for the pathway: by sequence model
Member: Ubiquinone biosynthesis O-methyltransferase, gene ubiG (RBE_0456), UniProt Q1RJC7, EC 2.1.1.222, 2.1.1.64
  a 3-demethylubiquinol + S-adenosyl-L-methionine = a ubiquinol + S-adenosyl-L-homocysteine + H(+) [RHEA:44380]
  a 3-(all-trans-polyprenyl)benzene-1,2-diol + S-adenosyl-L-methionine = a 2-methoxy-6-(all-trans-polyprenyl)phenol + S-adenosyl-L-homocysteine + H(+) [RHEA:31411]
  Function: O-methyltransferase that catalyzes the 2 O-methylation steps in the ubiquinone biosynthetic pathway.
  Evidence for the pathway: by sequence model
